2-methyl-1-pyrroline reductase
Rhea reaction RHEA:41404

Enzyme classification: EC 1.5.1.48, 2-methyl-1-pyrroline reductase
Equation: (R)-2-methylpyrrolidine + NADP(+) = 2-methyl-1-pyrroline + NADPH + H(+)
Left side:
- (R)-2-methylpyrrolidine [(R)-2-methylpyrrolidinium]: CHEBI:78222; formula C5H12N, charge 1; SMILES C[C@@H]1CCC[NH2+]1
- NADP(+) [NADP(3−)]: CHEBI:58349; formula C21H25N7O17P3, charge -3; SMILES NC(=O)c1ccc[n+]([C@@H]2O[C@H](COP(=O)([O-])OP(=O)([O-])OC[C@H]3O[C@@H](n4cnc5c(N)ncnc54)[C@H](OP(=O)([O-])[O-])[C@@H]3O)[C@@H](O)[C@H]2O)c1
Right side:
- 2-methyl-1-pyrroline [2-methyl-1-pyrrolinium]: CHEBI:78220; formula C5H10N, charge 1; SMILES CC1=[NH+]CCC1
- NADPH [NADPH(4−)]: CHEBI:57783; formula C21H26N7O17P3, charge -4; SMILES NC(=O)C1=CN([C@@H]2O[C@H](COP(=O)([O-])OP(=O)([O-])OC[C@H]3O[C@@H](n4cnc5c(N)ncnc54)[C@H](OP(=O)([O-])[O-])[C@@H]3O)[C@@H](O)[C@H]2O)C=CC1
- H(+) [hydron]: CHEBI:15378; formula H, charge 1; SMILES [H+]
Reaction SMILES (left to right): C[C@@H]1CCC[NH2+]1.NC(=O)C1=CC=C[N+]([C@@H]2O[C@H](COP(=O)([O-])OP(=O)([O-])OC[C@H]3O[C@@H](N4C=NC5=C4N=CN=C5N)[C@H](OP(=O)([O-])[O-])[C@@H]3O)[C@@H](O)[C@H]2O)=C1>>CC1=[NH+]CCC1.NC(=O)C1=CN([C@@H]2O[C@H](COP(=O)([O-])OP(=O)([O-])OC[C@H]3O[C@@H](N4C=NC5=C4N=CN=C5N)[C@H](OP(=O)([O-])[O-])[C@@H]3O)[C@@H](O)[C@H]2O)C=CC1.[H+]
Status: approved, chemically balanced.
Cross-references: MetaCyc RXN-15301; KEGG R10730

Literature: PMID:23263364, PMID:1897027
